MNXR177120: proline dehydrogenase

Reaction: (S)-1-pyrroline-5-carboxylate (MNXM1105060) + a reduced two electron carrier (MNXM36) = L-proline (MNXM114) + Acceptor (MNXM8975)
Not balanced or not checked.
Compounds:
- (S)-1-pyrroline-5-carboxylate (MNXM1105060; chebi:17388), C5H6NO2, charge -1, SMILES O=C([O-])[C@@H]1CCC=N1
- a reduced two electron carrier (MNXM36; metacycM:Donor-H2), H4*, charge 0, SMILES [H][*]([H])([H])[H]
- L-proline (MNXM114; chebi:60039), C5H9NO2, charge 0, SMILES O=C([O-])[C@@H]1CCC[NH2+]1
- Acceptor (MNXM8975; keggC:C00028)
EC numbers: 1.5.99.8 (Transferred entry: 1.5.5.2)

The same reaction in each source database:
- ModelSEED rxn24693 (proline dehydrogenase; L-proline dehydrogenase; L-proline:(acceptor) oxidoreductase; L-proline:acceptor oxidoreductase; RXN-821.c): L-Proline + Acceptor = H+ + 1-Pyrroline-5-carboxylate + Donor-H2
- ModelSEED rxn24694 (proline dehydrogenase; L-proline dehydrogenase; L-proline:(acceptor) oxidoreductase; L-proline:acceptor oxidoreductase; RXN-821.m): L-Proline + Acceptor = H+ + 1-Pyrroline-5-carboxylate + Donor-H2
